Prl2c1
Organism: Mus musculus

Receptors in cell-cell communication lists:
1. Prlr (Prolactin receptor): listed by CellTalkDB; PMID 28245452